naphtopyrone YWA1 + H2O = naphthalene-1,3,6,8-tetrol + acetoacetate + H(+)
Rhea reaction RHEA:62700

Left side:
- naphtopyrone YWA1 [YWA1]: CHEBI:133763; formula C14H12O6, charge 0; SMILES CC1(O)CC(=O)c2c(cc3cc(O)cc(O)c3c2O)O1
- H2O [water]: CHEBI:15377; formula H2O, charge 0; SMILES O
Right side:
- naphthalene-1,3,6,8-tetrol: CHEBI:18365; formula C10H8O4, charge 0; SMILES Oc1cc(O)c2c(O)cc(O)cc2c1
- acetoacetate: CHEBI:13705; formula C4H5O3, charge -1; SMILES CC(=O)CC(=O)[O-]
- H(+) [hydron]: CHEBI:15378; formula H, charge 1; SMILES [H+]
Reaction SMILES (left to right): CC1(O)CC(=O)C2=C(C=C3C=C(O)C=C(O)C3=C2O)O1.[H]O[H]>>OC1=CC2=CC(O)=CC(O)=C2C(O)=C1.CC(=O)CC(=O)[O-].[H+]
Status: approved, chemically balanced.

Literature: PMID:15310761
